L-tryptophan degradation via kynurenine pathway in Bordetella bronchiseptica (strain ATCC BAA-588 / NCTC 13252 / RB50) (Alcaligenes bronchisepticus)

Class: Amino-acid degradation

Sub-pathway: L-kynurenine from L-tryptophan
Step 1 of 2: Tryptophan 2,3-dioxygenase, gene kynA (BB3260), UniProt Q7WHE8, EC 1.13.11.11
  L-tryptophan + O2 = N-formyl-L-kynurenine [RHEA:24536]
  Cofactors: heme
  Evidence for the pathway: by sequence model
Step 2 of 2: Kynurenine formamidase, gene kynB (BB3259), UniProt Q7WHE9, EC 3.5.1.9
  N-formyl-L-kynurenine + H2O = L-kynurenine + formate + H(+) [RHEA:13009]
  Cofactors: Zn(2+)
  Function: Catalyzes the hydrolysis of N-formyl-L-kynurenine to L-kynurenine, the second step in the kynurenine pathway of tryptophan degradation.
  Evidence for the pathway: by sequence model
